Organism: Homo sapiens
Source: DIANA-TarBase

Experimentally supported targets (45):
SLC12A6, CAPNS1, PXDN, PTGES, TOB2, WBP2, CAPZB, XAB2, PKM, CALM1, IRF2BP2, TGFBR3, HLA-E, AHNAK, TUBB2A, GPAT4, MED1, EP300, MAP4K3, DTX3L, NEDD4, STX3, MAP4, VIM, HUWE1,
MAEA, IGF2BP2, CHAF1B, NUFIP2, NMD3, PNRC1, COPS5, TMEM127, SPON1, TMEM107, ACTN4, QSER1, HMGB2, KANSL2, RAB11FIP5, HERC4, ZYX, TNFSF15, SNX5, TNRC18

microRNA: hsa-miR-609
